3-methylsulfinyl-L-alanine (cpd25622) in ModelSEED biochemistry

formula C4H9NO3S, charge 0, mass 151.0; SMILES CS(=O)C[C@H]([NH3+])C(=O)[O-]; InChIKey ZZLHPCSGGOGHFW-BUKSALPDSA-N

Synonyms: Kale anemia factor; MCSO; S-methyl-L-cycteine sulfoxide; S-methyl-L-cysteine sulfoxide; S-methylcysteine sulfoxide; methiin

MetaCyc CPD-9277

Consumed in:
- H2O2 + 3-methylsulfinyl-L-alanine => H2O + O2 + Cysteine, S-methyl- (rxn25224)
- 3-methylsulfinyl-L-alanine <=> Dehydroalanine + methanesulfenate (rxn45266)